Reaction: acetyl-CoA + L-threonyl group = N-terminal N(alpha)-acetyl-L-threonine residue + CoA
Not balanced or not checked.
Compounds:
- acetyl-CoA (MNXM1104266; chebi:57288), C23H34N7O17P3S, charge -4, SMILES CC(=O)SCCNC(=O)CCNC(=O)[C@H](O)C(C)(C)COP(=O)([O-])OP(=O)([O-])OC[C@H]1O[C@@H](N2C=NC3=C2N=CN=C3N)[C@H](O)[C@@H]1OP(=O)([O-])[O-]
- L-threonyl group (MNXM59560; chebi:32823), C4H8NO2*, charge 0, SMILES [*]C(=O)[C@@H](N)[C@@H](C)O
- N-terminal N(alpha)-acetyl-L-threonine residue (MNXM163512; chebi:133375), C6H10NO3*, charge 0, SMILES [*]C(=O)[C@@H](NC(C)=O)[C@@H](C)O
- CoA (MNXM727276; chebi:57287), C21H32N7O16P3S, charge -4, SMILES CC(C)(COP(=O)([O-])OP(=O)([O-])OC[C@H]1O[C@@H](N2C=NC3=C2N=CN=C3N)[C@H](O)[C@@H]1OP(=O)([O-])[O-])[C@@H](O)C(=O)NCCC(=O)NCCS

The same reaction in each source database:
- MetaCyc: acetyl-CoA + an N-terminal L-threonyl-[protein] => an N-terminal Nalpha-acetyl-L-threonyl-[protein] + coenzyme A + H+
- ModelSEED: Acetyl-CoA + Protein-N-terminal-L-threonine = CoA + H+ + Protein-N-terminal-N-Ac-L-threonine

Names: N-terminal amino-acid N(alpha)-acetyltransferase NatA
EC numbers: 2.3.1.255 (N-terminal amino-acid N(alpha)-acetyltransferase NatA)
Source identifiers: MetaCyc RXN-17864, ModelSEED rxn43909
MetaNetX MNXR121216
